A KEGG ortholog group

## Functional classification
- KEGG Orthology (KO) > Brite Hierarchies > Protein families: genetic information processing > Ribosome biogenesis
- KEGG Orthology (KO) > Brite Hierarchies > Protein families: genetic information processing > Transfer RNA biogenesis
- Enzymes > 5. Isomerases > 5.4  Intramolecular transferases > 5.4.99  Transferring other groups > 5.4.99.28  tRNA pseudouridine32 synthase
- Enzymes > 5. Isomerases > 5.4  Intramolecular transferases > 5.4.99  Transferring other groups > 5.4.99.29  23S rRNA pseudouridine746 synthase
- Ribosome biogenesis > Prokaryotic type > rRNA modification factors > 23S rRNA modification factors
- Transfer RNA biogenesis > Prokaryotic type > tRNA modification factors > Psudouridine synthases

This ortholog is tRNA pseudouridine32 synthase / 23S rRNA pseudouridine746 synthase.
KEGG ortholog K06177
Symbol: rluA
EC: 5.4.99.28, 5.4.99.29

## Genes in model organisms
- Escherichia coli K-12 MG1655: rluA
- Mycobacterium tuberculosis H37Rv: Rv3300c
- Pseudomonas aeruginosa PAO1: PA2043, rluA

## Cross-references
- COG: COG0564
- GO: 0009982

## References
- Raychaudhuri S et al. Functional effect of deletion and mutation of the Escherichia coli ribosomal RNA and tRNA pseudouridine synthase RluA. J Biol Chem 274:18880-6 (1999) PMID:10383384
